MNXR197186: reaction in the MetaNetX namespace

Reaction: (9R,10S)-dihydroxyoctadecanoic acid = (9S,10R)-epoxy-octadecanoate + H(+) + H2O
Mass and charge balanced.
Compounds:
- (9R,10S)-dihydroxyoctadecanoic acid (MNXM1364095; chebi:136767), C18H36O4, charge 0, SMILES CCCCCCCC[C@H](O)[C@H](O)CCCCCCCC(=O)O
- (9S,10R)-epoxy-octadecanoate (MNXM1369149; chebi:137461), C18H33O3, charge -1, SMILES CCCCCCCC[C@H]1O[C@H]1CCCCCCCC(=O)[O-]
- H(+) (MNXM1; mnx:PROTON), H, charge 1, SMILES [H+]
- H2O (WATER; mnx:WATER), H2O, charge 0, SMILES [H]O[H]
EC numbers: 3.3.2

The same reaction in each source database:
- MetaCyc RXN-9806: 9,10-epoxystearate + H2O => (9R,10S)-dihydroxystearate
